PDE6H (phosphodiesterase 6H, cGMP-specific, cone, gamma)
Signalling relations curated in SPIKE. Organism: Homo sapiens.

Member of: PDE6 (complex)